MNXR155490: Diacylglycerol acylhydrolase (20:5(5Z,8Z,11Z,14Z,17Z)/22:6(4Z,7Z,10Z,13Z,16Z,19Z))

Reaction: 1,2-Diacyl-sn-glycerol(20:5(5Z,8Z,11Z,14Z,17Z)/22:6(4Z,7Z,10Z,13Z,16Z,19Z)) + H2O = 1-acylglycerol (20:5(5Z,8Z,11Z,14Z,17Z)) + (4Z,7Z,10Z,13Z,16Z,19Z)-docosahexaenoate
Not balanced or not checked.

The same reaction in each source database:
- BiGG DAGAH_EPA_DHA_c (Diacylglycerol acylhydrolase (20:5(5Z,8Z,11Z,14Z,17Z)/22:6(4Z,7Z,10Z,13Z,16Z,19Z))): H+ + Cervonic acid, C22:6 n-3 + 1-acylglycerol (20:5(5Z,8Z,11Z,14Z,17Z)) = H2O H2O + 1,2-Diacyl-sn-glycerol(20:5(5Z,8Z,11Z,14Z,17Z)/22:6(4Z,7Z,10Z,13Z,16Z,19Z))
